isochorismate pyruvate lyase
KEGG ortholog K04782
Symbol: pchB
EC: 4.2.99.21

[Reactions catalysed]
  Isochorismate <=> Salicylate + Pyruvate (R06602)

[Pathways]
  Biosynthesis of siderophore group nonribosomal peptides (map01053)
  Biosynthesis of secondary metabolites (map01110)

[Functional classification]
  Enzymes > 4. Lyases > 4.2  Carbon-oxygen lyases > 4.2.99  Other carbon-oxygen lyases > 4.2.99.21  isochorismate lyase

[Genes in model organisms]
  Pseudomonas aeruginosa PAO1: pchB

[Cross-references]
  COG: COG1605

[References]
  Serino L et al. Structural genes for salicylate biosynthesis from chorismate in Pseudomonas aeruginosa. Mol Gen Genet 249:217-28 (1995) PMID:7500944
